# EIF2AK2
Type: protein
Organism: Homo sapiens
Identifier: P19525
Protein name: Interferon-induced, double-stranded RNA-activated protein kinase

Curated causal relations that act on it:
- Viral_dsRNA (stimulus) up-regulates EIF2AK2 (indirect).
  Evidence (PMID 31226023; Homo sapiens): PKR is an interferon-stimulated gene (ISG) activated by binding of double-stranded RNA (dsRNA), a common intermediate during the replication of DNA and RNA viruses.
- ADARB1 (Double-stranded RNA-specific editase 1) up-regulates the activity of EIF2AK2 by binding.
  Evidence (PMID 19605474; Homo sapiens, JURKAT cell): Both forms of ADAR1 show enhanced interactions with PKR at the peak of HIV infection, suggesting a role for this protein in the regulation of PKR activation.
- G3BP1 (Ras GTPase-activating protein-binding protein 1) up-regulates the activity of EIF2AK2 by binding.
  Evidence (PMID 25520508; Homo sapiens): We show that G3BP1 can activate effectors of the innate immune transcriptional program, culminating in enhanced expression of a set of cytokines. We demonstrate that a subset of PKR is recruited to SGs, that close-proximity interactions between G3BP1 and PKR complexes increase in response to stress and PKR activation, that once activated PKR no longer associates with SGs, and that the PXXP domain of G3BP1 is essential for PKR recruitment to SGs and PKR activation in cells. Together, these findings suggest that G3BP1 plays an important role in the recruitment of PKR to SGs and suggest that activation of PKR can take place at the SG.
  Evidence (PMID 25784705; Homo sapiens, U2-OS cell, HeLa cell): PKR directly interacts with G3BP1 through the NTF2-like and PXXP domains of G3BP1. The recruitment of inactive PKR to SGs through this interaction correlates with its activation
- EIF2AK2 (Interferon-induced, double-stranded RNA-activated protein kinase) up-regulates EIF2AK2 by phosphorylation at Thr90 (SPLLLTTtNSSEGLS), Thr258 (DMKETKYtVDKRFGM), Ser83 (NKEKKAVsPLLLTTT), Thr89 (VSPLLLTtTNSSEGL), Thr88 (AVSPLLLtTTNSSEG), Ser242 (NQRKAKRsLAPRFDL), Thr255 (DLPDMKEtKYTVDKR).
  Evidence (PMID 11152499; Homo sapiens): Taken together, these results show that pkr is autophosphorylated on serine 83 and threonines 88, 89, and 90, that this autophosphorylation may enhance kinase activation, and that the inhibition of pkr by hcv e2 is not solely due to duplication of and competition with these autophosphorylation sites.
  Evidence (PMID 11152499; Homo sapiens): We previously identified four autophosphorylated amino acids and elucidated their participation in pkr activation.Replacement Of all four of these residues in pkr with alanines did not dramatically affect kinase activity in vitro or in yeast saccharomyces cerevisiae.However, when coupled with mutations of serine 242 and threonines 255 and 258 in the central region, these mutations increased pkr protein expression in mammalian cells, consistent with diminished kinase activity.
- EIF2AK2 (Interferon-induced, double-stranded RNA-activated protein kinase) up-regulates the activity of EIF2AK2 by phosphorylation at Tyr101 (EGLSMGNyIGLINRI), Tyr293 (HRIDGKTyVIKRVKY), Tyr162 (QLAAKLAyLQILSEE), Thr446 (LKNDGKRtRSKGTLR), Thr451 (KRTRSKGtLRYMSPE).
  Evidence (PMID 16373505; in vitro): PKR autophosphorylates on Y101, Y162, and Y293 in vitro. Site-specific tyrosine phosphorylation is essential for efficient dsRNA-binding, dimerization, kinase activation and eIF2alpha phosphorylation of PKR.
  Evidence (PMID 11337501; Saccharomyces cerevisiae): Trans-autophosphorylation of Thr-446 and Thr-451 by the two kinase moieties in a PKR dimer. autophosphorylation in the activation loop would promote proper alignment of key catalytic residues, or the correct orientation of the two lobes of the PKR kinase domain, required for substrate binding or phosphoryl transfer
  Evidence (PMID 16373505; Homo sapiens, HT-1080 cell): PKR autophosphorylates on Y101, Y162, and Y293. The introduction of the Y293F mutation causes significant defects in PKR autophosphorylation and eIF2α phosphorylation, providing evidence for a critical function of this phosphorylated residue.
  Evidence (PMID 11337501; Homo sapiens, HeLa cell): Taken together, our findings support the idea that binding of pkr to dsrna increases autophosphorylation in the activation loop of the kinase domain (fig. 9). Because dsrna binding promotes dimerization, this would facilitate trans-autophosphorylation of thr-446 and thr-451 by the two kinase moieties in a pkr dimer
  Evidence (PMID 16373505; Homo sapiens, HT-1080 cell): PKR autophosphorylates on Y101, Y162, and Y293. unctional characterization of Y101F and Y162F mutants revealed that phosphorylation at these sites is needed for efficient dsRNA binding and kinase dimerization and activation.
- MAPK1 (Mitogen-activated protein kinase 1) up-regulates EIF2AK2 by phosphorylation at Thr451 (KRTRSKGtLRYMSPE).
  Evidence (PMID 9528799; Homo sapiens): Our results provide strong evidence that dsrna binding is required for dimerization of full-length pkr molecules in vivo, leading to autophosphorylation in the activation loop and stimulation of the eif2alpha kinase function of pkr.
- RPS6KA3 (Ribosomal protein S6 kinase alpha-3) up-regulates EIF2AK2 by phosphorylation at Thr451 (KRTRSKGtLRYMSPE).
  Evidence (PMID 17404396; Homo sapiens, skin cancer cell): Our data indicated that phosphorylation of pkr at thr(451) is mediated through erk2 and rsk2, but not through p38 kinase.
- ISGF3 complex (complex: STAT1, STAT2, IRF9) increases the expression of EIF2AK2 by transcriptional regulation (indirect).
  Evidence (PMID 27712625; Homo sapiens): The activated kinases then phosphorylate the signal transducers and transcription factors STAT1 and STAT2, which form a complex with IRF9 (ISGF3) that enters the nucleus to transactivate promoters of an antiviral gene expression program. Genes that are specifically upregulated by IFNs are collectively called ISGs (IFN-stimulated genes). The kinase PKR is an ISG product acting as a signaling PRR on one hand (see earlier), but its main function in antiviral defense is the inhibition of protein synthesis.PKR has a broad antiviral spectrum.
- Uridylate-specific endoribonuclease (Replicase polyprotein 1ab, Severe acute respiratory syndrome-related coronavirus) down-regulates the activity of EIF2AK2 (indirect).
  Evidence (PMID 28158275; Homo sapiens): Here we show that the coronavirus endonuclease (EndoU) activity is key to prevent early induction of double-stranded RNA (dsRNA) host cell responses. Replication of EndoU-deficient coronaviruses is greatly attenuated in vivo and severely restricted in primary cells even during the early phase of the infection. Collectively our results demonstrate that the coronavirus EndoU efficiently prevents simultaneous activation of host cell dsRNA sensors, such as Mda5, OAS and PKR. It is thus tempting to propose that viral dsRNA represents the natural substrate of the coronavirus EndoU. However, it remains to be determined which kind of viral dsRNA is cleaved by the EndoU or triggers Mda5, OAS, and PKR activation.
- DNAJC3 (DnaJ homolog subfamily C member 3) down-regulates the activity of EIF2AK2 by binding.
  Evidence (PMID 25329545; Homo sapiens, HeLa cell): The protein p58IPK {also known asDnaJ3C [DnaJ heat-shock protein (hsp) 40 homologue, subfamily C, member 3]} is known to inhibit the eIF2 kinases PKR (dsRNA-dependent protein kinase/eIF2 kinase 2) and PERK